methylsalicylate degradation

Source: MetaCyc pathway diagram

Identifier: PWY-6184

Processes:
1. O2 + NADH + 2 H+ + 5-methylsalicylate => CO2 + 4-methylcatechol + NAD+ + H2O
   catalysed by: SalA
2. 2 H+ + 2,4-dihydroxybenzoate + NADH + O2 => H2O + 4-methylcatechol + NAD+ + CO2
   catalysed by: SalA
